One subsystem of OptFlux repository model iBP722, a genome-scale metabolic model of an organism that the file does not name: 1 reaction.
The model file names no subsystems; reactions are grouped by the subsystem or pathway that their identifiers have in BiGG, VMH, KEGG or MetaCyc, so a group may be only a fragment of its pathway.

reaction | equation | compartment | EC | gene rule | PMID
PEPTIDO | 0.02415 Two disacharide linked murein units, tripeptide crosslinked tetrapeptide (A2pm->D-ala) (middle of chain) + 0.02686 Three disacharide linked murein units (tetrapeptide crosslinked tetrapeptide (A2pm->D-ala) & tetrapeptide corsslinked tetrapeptide (A2pm->D-ala)) (middle of chain) + 0.21477 Two linked disacharide tetrapeptide murein units (uncrosslinked, middle of chain) + 0.21745 Two disacharide linked murein units, tetrapeptide corsslinked tetrapeptide (A2pm->D-ala) (middle of chain) + 0.0022 di-trans,poly-cis-Undecaprenyl diphosphate + 0.05368 Two linked disacharide tripeptide murein units (uncrosslinked, middle of chain) => PEPTIDO | cytosol | - | - | -

Subsystem: Peptidoglycan biosynthesis